ultra-high molecular weight polyethylene
Mus musculus, Comparative Toxicogenomics Database, MeSH C111601

Ultra-high molecular weight polyethylene results in increased secretion of protein:
- Tnf (PMID 12507583)

Interactions in context:
- [Pamidronate co-treated with ultra-high molecular weight polyethylene] results in increased cleavage of PARP1 protein (PMID 12507583)
- Pamidronate inhibits the reaction [ultra-high molecular weight polyethylene results in increased secretion of TNF protein] (PMID 12507583)

Effects on cell and tissue processes:
- [Pamidronate co-treated with ultra-high molecular weight polyethylene] results in increased apoptotic DNA fragmentation, in Macrophages, Cell Line (PMID 12507583)
- [Pamidronate co-treated with ultra-high molecular weight polyethylene] results in increased apoptotic process, in Macrophages, Cell Line (PMID 12507583)
- [Pamidronate inhibits the reaction [ultra-high molecular weight polyethylene results in increased secretion of TNF protein]] which results in increased apoptotic process, in Macrophages, Cell Line (PMID 12507583)
